Nrp1 (MGI:MGI:106206)
GO-CAM causal activity model. Organism: Mus musculus.

Annotated activities:
- Nrp1 has growth factor binding; input Vegfa; occurs in placenta [PMID 10705382]
- Nrp1 has growth factor binding; input Vegfa; input Vegfa; occurs in decidua [PMID 10705382]
- Nrp1 acts causally upstream of or within cell migration (occurs in cardiovascular system; results in movement of endothelial tip cell) [PMID 15376331]
- Nrp1 acts causally upstream of or within axon guidance (occurs in corpus callosum) [PMID 12852851]
- Nrp1 acts causally upstream of or within vascular endothelial growth factor receptor signaling pathway (occurs in cardiovascular system) [PMID 12852851]
- Nrp1 acts causally upstream of or within axonal fasciculation (occurs in limb) [PMID 17428830]
- Nrp1 acts causally upstream of or within axon guidance (occurs in dorsal root ganglion) [PMID 12852851, PMID 15814794]
- Nrp1 acts causally upstream of or within negative regulation of axon extension [PMID 12852851]
- Nrp1 acts causally upstream of or within angiogenesis [PMID 15376331]
- Nrp1 acts causally upstream of or within cell migration (occurs in hindbrain; results in movement of endothelial tip cell) [PMID 15376331]
- Nrp1 acts causally upstream of or within axon guidance (occurs in sympathetic ganglion) [PMID 15814794]
- Nrp1 acts causally upstream of or within axon guidance (occurs in hippocampus) [PMID 12852851]
- Nrp1 acts causally upstream of or within axon guidance (occurs in lower jaw molar) [PMID 15604101]
- Nrp1 acts causally upstream of or within axon guidance (occurs in cranial nerve) [PMID 12852851]
- Nrp1 acts causally upstream of or within dichotomous subdivision of terminal units involved in salivary gland branching [PMID 17626059]
- Nrp1 acts causally upstream of or within trigeminal nerve morphogenesis [PMID 15814794]
- Nrp1 acts causally upstream of or within regulation of axon extension involved in axon guidance [PMID 15814794]
- Nrp1 acts causally upstream of or within sympathetic nervous system development (results in development of sympathetic nervous system) [PMID 15814794]
- Nrp1 acts causally upstream of or within negative regulation of axon extension involved in axon guidance [PMID 9753685]
- Nrp1 acts causally upstream of or within semaphorin-plexin signaling pathway [PMID 15239958]
- Nrp1 acts causally upstream of or within dendrite development (occurs in pyramidal neuron; occurs in cerebral cortex) [PMID 12852851]
- Nrp1 acts causally upstream of or within heart development (results in development of outflow tract) [PMID 12852851]
- Nrp1 acts causally upstream of or within axon guidance (occurs in spinal nerve) [PMID 12852851]
- Nrp1 acts causally upstream of or within branching involved in blood vessel morphogenesis (occurs in limb) [PMID 17428830]
- Nrp1 has protein binding; input Gipc1 [PMID 15978582]
- Nrp1 has protein binding [PMID 18550718]
- Nrp1 has protein binding; input Sema3c [PMID 15239958]
- Nrp1 has protein binding; input Sema3a [PMID 15239958]
- Nrp1 has protein binding; input Plxna1 [PMID 10520994]
- Nrp1 has semaphorin receptor activity [PMID 15239958]
Other statements:
- Nrp1 (located in axon (part of neuron; part of olfactory nerve)) [PMID 15677725]
- Nrp1 (located in neurofilament (part of peripheral nerve)) [PMID 15814794]